Reaction: 1-O-(13-methyltetradecyl)-2-(13-methyltetradecanoyl)-sn-glycero-3-phosphoethanolamine + 2 a reduced b-type cytochrome + O2 = 1-O-(1Z-13-methyltetradecenyl)-2-(13-methyltetradecanoyl)-sn-glycero-3-phosphoethanolamine + 2 an oxidized b-type cytochrome + 2 H2O
Not balanced or not checked.
Compounds:
- 1-O-(13-methyltetradecyl)-2-(13-methyltetradecanoyl)-sn-glycero-3-phosphoethanolamine (MNXM384704; chebi:145179), C35H72NO7P, charge 0, SMILES CC(C)CCCCCCCCCCCCOC[C@H](COP(=O)([O-])OCC[NH3+])OC(=O)CCCCCCCCCCCC(C)C
- a reduced b-type cytochrome (MNXM726611; metacycM:Cytochromes-B-Reduced), C34H30FeN4O4*, charge -2, SMILES [*][Fe-2]123N4C5=CC6=[N+]1C(=CC1=C(C=C)C(C)=C(C=C7C(C)=C(CCC(=O)[O-])C(=[N+]72)C=C4C(CCC(=O)[O-])=C5C)N13)C(C)=C6C=C
- O2 (MNXM735438; chebi:15379), O2, charge 0, SMILES O=O
- 1-O-(1Z-13-methyltetradecenyl)-2-(13-methyltetradecanoyl)-sn-glycero-3-phosphoethanolamine (MNXM399213; chebi:145180), C35H70NO7P, charge 0, SMILES CC(C)CCCCCCCCCC/C=C\OC[C@H](COP(=O)([O-])OCC[NH3+])OC(=O)CCCCCCCCCCCC(C)C
- an oxidized b-type cytochrome (MNXM726594; metacycM:Cytochromes-B-Oxidized), C34H30FeN4O4*, charge -1, SMILES [*][Fe-]123N4C5=CC6=[N+]1C(=CC1=C(C=C)C(C)=C(C=C7C(C)=C(CCC(=O)[O-])C(=[N+]72)C=C4C(CCC(=O)[O-])=C5C)N13)C(C)=C6C=C
- H2O (WATER; mnx:WATER), H2O, charge 0, SMILES [H]O[H]

The same reaction in each source database:
- MetaCyc: 1-O-(13-methyltetradecyl)-2-O-(13-methyltetradecanoyl)glycero-3-phosphatidylethanolamine + 2 a ferrocytochrome b5 + dioxygen + 2 H+ => 1-O-(13-methyl-1-Z-tetradecenyl)-2-O-(13-methyltetradecanoyl)glycero-3-phosphatidylethanolamine + 2 a ferricytochrome b5 + 2 H2O

Names: plasmanylethanolamine desaturase
EC numbers: 1.14.19.77 (plasmanylethanolamine desaturase)
Source identifiers: MetaCyc RXN-22837
MetaNetX MNXR199574
